Nitrous Oxide
organism not stated, Comparative Toxicogenomics Database, MeSH D009609

Nitrous Oxide results in decreased activity of protein:
- MTR (PMID 18472229)

Interactions in context:
- 1,4-naphthoquinone promotes the reaction [[XDH protein results in increased reduction of Nitric Oxide] which results in increased chemical synthesis of Nitrous Oxide] (PMID 19301825)
- 2,6-dimethoxy-1,4-benzoquinone promotes the reaction [[XDH protein results in increased reduction of Nitric Oxide] which results in increased chemical synthesis of Nitrous Oxide] (PMID 19301825)
- 2,6-dimethyl-1,4-benzoquinone promotes the reaction [[XDH protein results in increased reduction of Nitric Oxide] which results in increased chemical synthesis of Nitrous Oxide] (PMID 19301825)
- 9,10-phenanthrenequinone promotes the reaction [[XDH protein results in increased reduction of Nitric Oxide] which results in increased chemical synthesis of Nitrous Oxide] (PMID 19301825)
- tetramethyl-1,4-benzoquinone promotes the reaction [[XDH protein results in increased reduction of Nitric Oxide] which results in increased chemical synthesis of Nitrous Oxide] (PMID 19301825)
- ubiquinone-O promotes the reaction [[XDH protein results in increased reduction of Nitric Oxide] which results in increased chemical synthesis of Nitrous Oxide] (PMID 19301825)
- Vitamin K 3 promotes the reaction [[XDH protein results in increased reduction of Nitric Oxide] which results in increased chemical synthesis of Nitrous Oxide] (PMID 19301825)
- [XDH protein results in increased reduction of Nitric Oxide] which results in increased chemical synthesis of Nitrous Oxide (PMID 19301825)
